2,3-dihydroxybenzoate degradation (MetaCyc pathway; reactions matched in BKMS-react)

1. 2,3-dihydroxybenzoate + O2 = 3-carboxy-2-hydroxymuconate semialdehyde
   enzyme: 2,3-dihydroxybenzoate 3,4-dioxygenase (EC 1.13.11.14)
   note: natural substrates
   ids: KEGG R01507; MetaCyc 1.13.11.14-RXN; BRENDA BR37059
2. 2-hydroxymuconate-6-semialdehyde + NAD+ + H2O = (2Z,4E)-2-hydroxyhexa-2,4-dienedioate + NADH + 2 H+
   enzyme: aminomuconate-semialdehyde dehydrogenase (EC 1.2.1.32) [Homo sapiens ALDH8A1; Mus musculus Aldh8a1]; 2-hydroxymuconate-6-semialdehyde dehydrogenase (EC 1.2.1.85)
   note: natural substrates
   ids: KEGG R02762; MetaCyc RXN-8527; BRENDA BR50236,BS258087,BS370776
3. 2-Hydroxymuconate semialdehyde + CO2 <=> 3-Carboxy-2-hydroxymuconate semialdehyde
   enzyme:  (EC 4.1.1)
   note: 2-hydroxy-3-carboxy-muconic semialdehyde decarboxylase; natural substrates
   ids: KEGG R02763; MetaCyc RXN-15423
4. (2Z,4E)-2-hydroxyhexa-2,4-dienedioate = (3E)-2-oxohex-3-enedioate
   enzyme: 2-hydroxymuconate tautomerase (EC 5.3.2.6) [Bacillus subtilis subsp. subtilis str. 168 ywhB];  (EC 5.3.2.M1)
   note: |FRAME: CPD-13339| spontaneously converts to |FRAME: CPD-8742| in an aqueous solution, but the process is slow (about a 7-min half-life under the experimental conditions) |CITS: [9573204]|.; natural substrates
   ids: KEGG R03966; MetaCyc RXN-12354,RXN-8529; SABIO-RK 3703; BRENDA BR50210,BS419260,BS419261,BS419897
5. (3E)-2-oxohex-3-enedioate + H+ = (2Z)-2-hydroxypenta-2,4-dienoate + CO2
   enzyme: 2-oxo-3-hexenedioate decarboxylase (EC 4.1.1.77)
   note: natural substrates
   ids: MetaCyc 4.1.1.77-RXN
Gene names in square brackets are Swiss-Prot proteins with that EC number.